Reaction: hexadecanoate + Galactosylglycerol + (5Z,8Z,11Z,14Z,17Z)-eicosapentaenoate = 1,2-Diacyl-3-O-galactosyl-sn-glycerol(20:5(5Z,8Z,11Z,14Z,17Z)/16:0) + 2 H2O
Not balanced or not checked.
Compounds:
- hexadecanoate (MNXM108; chebi:7896), C16H31O2, charge -1, SMILES CCCCCCCCCCCCCCCC(=O)[O-]
- Galactosylglycerol (MNXM1102734; biggM:ggl)
- (5Z,8Z,11Z,14Z,17Z)-eicosapentaenoate (MNXM727959; chebi:58562), C20H29O2, charge -1, SMILES CC/C=C\C/C=C\C/C=C\C/C=C\C/C=C\CCCC(=O)[O-]
- 1,2-Diacyl-3-O-galactosyl-sn-glycerol(20:5(5Z,8Z,11Z,14Z,17Z)/16:0) (MNXM1093377; biggM:mgdg205n3160)
- H2O (WATER; mnx:WATER), H2O, charge 0, SMILES [H]O[H]

The same reaction in each source database:
- BiGG: Galactosylglycerol C9H18O8 + 2 H+ + Hexadecanoate (n-C16:0) + Timnodonic acid C20:5, n-3 = 2 H2O H2O + 1,2-Diacyl-3-O-galactosyl-sn-glycerol(20:5(5Z,8Z,11Z,14Z,17Z)/16:0)

Names: Galactolipid acylhydrolase (MGDG)(20:5(5Z,8Z,11Z,14Z,17Z)/16:0)

Source identifiers: BiGG MGDGH_EPA_PALM_h
MetaNetX MNXR159639
